5-Chloro-1,2,4-trihydroxybenzene (cpd04377) in ModelSEED biochemistry

formula C6H5ClO3, charge 0, mass 160.0; SMILES Oc1cc(O)c(Cl)cc1O; InChIKey RSJCPOVKDYSWAP-UHFFFAOYSA-N

Synonyms: 5-chlorohydroxyquinol

KEGG C07102; MetaCyc CPD-10898

Formed in:
- 2 NADH + O2 + H+ + 2,5-Dichlorohydroquinone => H2O + 2 NAD + Cl- + 5-Chloro-1,2,4-trihydroxybenzene (rxn03746, EC 1.14.13.-)
- H+ + FADH2 + 5-chlorohydroxyquinone => FAD + 5-Chloro-1,2,4-trihydroxybenzene (rxn22771)
Consumed in:
- 5-Chloro-1,2,4-trihydroxybenzene => Hydroxybenzoquinone (rxn03689, EC 4.5.1.-)
- 5-Chloro-1,2,4-trihydroxybenzene => 2 H+ + Cl- + Hydroxybenzoquinone (rxn06908, EC 4.5.1.-)